RHEA:45516: phycobiliprotein beta-cysteine-155 phycobilin lyase

Enzyme classification: EC 4.4.1.30, phycobiliprotein beta-cysteine-155 phycobilin lyase
Equation: phycocyanobilin-L-cysteinyl(155)-[phycoerythrocyanin beta-subunit] = apo-L-cysteinyl(155)-[phycoerythrocyanin beta-subunit] + (2R,3E)-phycocyanobilin
Left side:
- phycocyanobilin-L-cysteinyl(155)-[phycoerythrocyanin beta-subunit]: GENERIC:11248; reactive part S-3-[(2R)-phycocyanobilin]-L-cysteine residue (CHEBI:85280, position 155)
Right side:
- apo-L-cysteinyl(155)-[phycoerythrocyanin beta-subunit]: GENERIC:11246; reactive part L-cysteine residue (CHEBI:29950, position 155)
- (2R,3E)-phycocyanobilin [(3E)-phycocyanobilin(2−)]: CHEBI:85275; formula C33H36N4O6, charge -2; SMILES C/C=C1C(=C/C2=N/C(=C\c3[nH]c(/C=C4\NC(=O)C(CC)=C4C)c(C)c3CCC(=O)[O-])C(CCC(=O)[O-])=C2C)/NC(=O)[C@@H]/1C
Reaction SMILES (left to right): *N[C@@H](CS[C@@H](C)[C@@]1([H])/C(=C/C2=N/C(=C\C3=C(CCC(=O)[O-])C(C)=C(/C=C4\NC(=O)C(CC)=C4C)N3)C(CCC(=O)[O-])=C2C)NC(=O)[C@@H]1C)C(*)=O>>*N[C@@H](CS)C(*)=O.C/C=C1C(=C/C2=N/C(=C\C3=C(CCC(=O)[O-])C(C)=C(/C=C4\NC(=O)C(CC)=C4C)N3)C(CCC(=O)[O-])=C2C)/NC(=O)[C@@H]/1C
Status: approved, chemically balanced.
Cross-references: MetaCyc RXN-15994
Comment: The position Cys155 refers to the Anabaena sp. protein. In other organisms the number can vary slightly.

Enzymes curated in Swiss-Prot (2 proteins, 2 organisms):
- Nostoc sp. (strain PCC 7120 / SAG 25.82 / UTEX 2576): cpcT1, Phycocyanobilin lyase CpcT1 (Q8YLF9; physiological direction right-to-left; experimental; PMID:17895251)
- Guillardia theta (Cryptophyte) (Cryptomonas phi): CPET, Phycocyanobilin lyase CpeT (P0DYI2; physiological direction right-to-left; curator inference; PMID:18485196)

Literature: PMID:25074932, PMID:17895251, PMID:24768724
